Osmoregulated periplasmic glucan (OPG) biosynthesis in Salmonella paratyphi A (strain ATCC 9150 / SARB42)

Class: Glycan metabolism

Member: Glucans biosynthesis protein C, gene mdoC (SPA1702), UniProt Q5PGX5, EC 2.1.-.-
  Location: Cell membrane; Multi-pass membrane protein
  Function: Necessary for the succinyl substitution of periplasmic glucans. Could catalyze the transfer of succinyl residues from the cytoplasmic side of the membrane to the nascent glucan backbones on the periplasmic side of the membrane.
  Evidence for the pathway: by sequence model
Member: Glucans biosynthesis protein D, gene mdoD (SPA1247), UniProt Q5PHT4
  Location: Periplasm
  Function: Probably involved in the control of the structural glucose backbone of osmoregulated periplasmic glucans (OPGs).
  Evidence for the pathway: by sequence model
Member: Glucans biosynthesis protein G, gene mdoG (SPA1701), UniProt Q5PGX6
  Location: Periplasm
  Function: Involved in the biosynthesis of osmoregulated periplasmic glucans (OPGs).
  Evidence for the pathway: by sequence model
